A biosynthetic gene cluster
Organism: Epichloe sp. LpTG-3 (NCBI taxon 1648836)
Biosynthetic class: terpene
Locus: MN508661.1, positions 1-1672
Annotation: completeness unknown, quality questionable.

Genes, in cluster order
- jtmD (QGV56749.1; 420 aa, + strand): JtmD. predicted role: biosynthetic; domains dmat

References: PMID 31766147, doi:10.3390/microorganisms7110560

This cluster makes epoxy-Janthitrems (MIBiG BGC0002444).

Compounds
- epoxy-Janthitrems